# Anoxia-Ischemia, Cerebral
Organism: Homo sapiens
Source: DisGeNet, disease

Members (5):
HIF1A, IRAK1, IRAK4, NOS2, VEGFA